clofarabine
Type: synthetic organic, approved drug

Targets:
ribonucleotide reductase catalytic subunit M1 [RRM1] (inhibitor, inhibition; pIC50 8.3; human; PMID 1707752)
ribonucleotide reductase regulatory subunit M2 [RRM2] (inhibitor, inhibition; pIC50 8.3; human; PMID 1707752)